Relations of Homo sapiens RPUSD2 in Comparative Toxicogenomics Database, through Pathway Commons
Pathway Commons computed the links between genes from records about chemicals. Many just mean that two genes share a chemical or a treatment in the cited papers.

RPUSD2 has its state changed by OGA.
RPUSD2 is affected by Delta(9)-tetrahydrocannabinol [PMID 29691375]; Rosiglitazone [PMID 20847119]; aflatoxin B1 [PMID 27153756]; caffeine [PMID 35688186]; carbamazepine [PMID 25979313]; cisplatin [PMID 19561079]; copper(II) sulfate [PMID 19549813]; cyclosporin A [PMID 25562108]; doxorubicin [PMID 29803840]; enzyme inhibitor [PMID 23301498]; formaldehyde [PMID 20655997]; isobutanol [PMID 29432896]; leflunomide [PMID 28988120]; pioglitazone [PMID 20847119]; potassium dichromate [PMID 23718831]; sodium arsenite [PMID 20371982]; tert-butyl hydroperoxide [PMID 20847119]; troglitazone [PMID 20847119]; valproic acid [PMID 23179753].